Glyoxylate Metabolism in Escherichia coli str. K-12 substr. MG1655
Subsystem of iAF1260b, a genome-scale metabolic model of Escherichia coli str. K-12 substr. MG1655. It holds 4 reactions and 4 genes.
The model file names no subsystems; reactions are grouped by the subsystem or pathway that their identifiers have in BiGG, VMH, KEGG or MetaCyc, so a group may be only a fragment of its pathway.

reaction | equation | compartment | EC | gene rule | PMID
Glyoxalate carboligase | 2 Glyoxylate + H+ -> 2-Hydroxy-3-oxopropanoate + CO2 | cytosol | 4.1.1.47 | gcl [b0507] | -
Glycerate kinase | ATP + (R)-Glycerate -> 3-Phospho-D-glycerate + ADP + H+ | cytosol | 2.7.1.31 | glxK [b0514] | -
Glycolate dehydrogenase (NAD) | Glyoxylate + H+ + NADH -> Glycolate + NAD+ | cytosol | 1.1.1.79, 1.1.1.26, 1.1.1.29 | ghrB [b3553] or ghrA [b1033] | -
Glycolate dehydrogenase (NADP) | Glyoxylate + H+ + NADPH -> Glycolate + NADP+ | cytosol | 1.1.1.79 | ghrB [b3553] or ghrA [b1033] | -